IFIH1: innate immunity interactions
Curated in InnateDB. Organism: Homo sapiens.

APP interacts with IFIH1 (physical association). protein array, PMID 21832049
ATG12 physically interacts with IFIH1 (physical interaction). anti tag coimmunoprecipitation, kidney cell line, PMID 17709747
AZI2 physically interacts with IFIH1 (physical interaction). anti tag coimmunoprecipitation, kidney cell line, PMID 17142768
Complex of 3 interactors (physical association). anti bait coimmunoprecipitation, epithelial cell, embryonic kidney cell line, PMID 23499489
Complex of 3 interactors (physical association). anti tag coimmunoprecipitation, epithelial cell, embryonic kidney cell line, PMID 21903422
Complex of 3 interactors (physical association). anti tag coimmunoprecipitation, epithelial cell, embryonic kidney cell line, PMID 22833682
Complex of 3 interactors (physical association). anti tag coimmunoprecipitation, epithelial cell, embryonic kidney cell line, PMID 23499489
Complex of 3 interactors (physical interaction). anti tag coimmunoprecipitation, kidney cell line, PMID 17709747
Complex of 4 interactors (physical interaction). ubiquitination reaction, PMID 17460044
Complex of 4 interactors (ubiquitination; RNF125 as enzyme, IFIH1 as enzyme target). ubiquitination reaction, PMID 17460044
DAK interacts with IFIH1 (physical association). anti bait coimmunoprecipitation, kidney cell line, PMID 17600090; anti tag coimmunoprecipitation, PMID 17600090
DHX58 physically interacts with IFIH1 (physical interaction). anti tag coimmunoprecipitation, kidney cell line, PMID 17020950
IFIH1 interacts with DDX3X (physical association). anti tag coimmunoprecipitation, epithelial cell, embryonic kidney cell line, PMID 20127681
IFIH1 interacts with POLR2F (transcriptional regulation). chromatin immunoprecipitation assay, lymphocyte, Burkitt lymphoma cell line, PMID 23994473
IFIH1 interacts with TSPAN6 (physical association). affinity chromatography technology, PMID 22908223; anti tag coimmunoprecipitation, epithelial cell, embryonic kidney cell line, PMID 22908223
IFIH1 physically interacts with ATG5 (physical interaction). anti tag coimmunoprecipitation, kidney cell line, PMID 17709747
IRF8 interacts with IFIH1 (physical association). chromatin immunoprecipitation assay, B cell, diffuse large B-cell lymphoma cell, PMID 22096565
MAVS interacts with IFIH1 (physical association). anti tag coimmunoprecipitation, kidney cell line, PMID 19416887; affinity chromatography technology, PMID 16127453; affinity chromatography technology, PMID 21903422; pull down, epithelial cell, embryonic kidney cell line, PMID 23499489; affinity chromatography technology, PMID 19881509; anti tag coimmunoprecipitation, PMID 22301138; anti tag coimmunoprecipitation, PMID 17600090; anti bait coimmunoprecipitation, epithelial cell, cervical cancer cell line, PMID 27312109
MAVS physically interacts with IFIH1 (physical interaction). anti tag coimmunoprecipitation, kidney cell line, PMID 16127453; coimmunoprecipitation, PMID 16127453
PCBP1 interacts with IFIH1 (physical association). anti tag coimmunoprecipitation, epithelial cell, embryonic kidney cell line, PMID 22105485
PCBP2 interacts with IFIH1 (physical association). anti tag coimmunoprecipitation, embryonic kidney cell line, PMID 19881509; affinity chromatography technology, PMID 19881509
RNF123 interacts with IFIH1 (physical association). anti tag coimmunoprecipitation, epithelial cell, embryonic kidney cell line, PMID 27312109; anti bait coimmunoprecipitation, epithelial cell, cervical cancer cell line, PMID 27312109
RNF125 physically interacts with IFIH1 (physical interaction). anti tag coimmunoprecipitation, kidney cell line, PMID 17460044